Alternative splicing (part 1 of 3)
Organism: Homo sapiens
Source: UniProt keyword, keyword

Members (10515):
A1BG, A1CF, A2ML1, AAAS, AACS, AADACL2, AADAT, AAGAB, AAK1, AAMDC, AANAT, AARS1, AARSD1, AASDH, AASDHPPT, AATK, ABCA10, ABCA12, ABCA13, ABCA2, ABCA3, ABCA5, ABCA6, ABCA7, ABCA8, ABCA9, ABCB1, ABCB4, ABCB5, ABCB6, ABCB7, ABCB8, ABCB9, ABCC1, ABCC10, ABCC11, ABCC12, ABCC3, ABCC4, ABCC5, ABCC6, ABCC8, ABCC9, ABCD3, ABCF1, ABCF2, ABCF3, ABCG1, ABCG2, ABCG4
ABCG5, ABCG8, ABHD1, ABHD10, ABHD11, ABHD12, ABHD12B, ABHD14B, ABHD16A, ABHD17A, ABHD17B, ABHD17C, ABHD18, ABHD3, ABHD4, ABI1, ABI2, ABI3, ABI3BP, ABL1, ABL2, ABLIM1, ABLIM2, ABLIM3, ABR, ABRAXAS1, ABTB1, ABTB2, ABTB3, ACAA1, ACACB, ACAD10, ACAD11, ACAD8, ACADM, ACADSB, ACADVL, ACAN, ACAP3, ACAT1, ACAT2, ACBD4, ACBD5, ACCS, ACD, ACE, ACE2, ACER2, ACER3, ACHE
ACIN1, ACKR1, ACLY, ACMSD, ACOT11, ACOT12, ACOT13, ACOT2, ACOT6, ACOT7, ACOT9, ACOX1, ACOX3, ACOXL, ACP1, ACP2, ACP3, ACP4, ACP6, ACRV1, ACSBG2, ACSF2, ACSL1, ACSL4, ACSL5, ACSL6, ACSM1, ACSM3, ACSM5, ACSM6, ACSS1, ACSS2, ACSS3, ACTG2, ACTL6A, ACTMAP, ACTN1, ACTN2, ACTN4, ACTR2, ACTR3B, ACTR3C, ACTR6, ACTR8, ACVR1B, ACVR1C, ACVR2A, ACVR2B, ACY1, ACYP1
ADA2, ADAD1, ADAD2, ADAM10, ADAM11, ADAM12, ADAM15, ADAM17, ADAM18, ADAM19, ADAM2, ADAM22, ADAM23, ADAM28, ADAM29, ADAM30, ADAM33, ADAM5, ADAM7, ADAM8, ADAM9, ADAMDEC1, ADAMTS10, ADAMTS12, ADAMTS13, ADAMTS14, ADAMTS16, ADAMTS17, ADAMTS18, ADAMTS2, ADAMTS20, ADAMTS4, ADAMTS6, ADAMTS9, ADAMTSL1, ADAMTSL3, ADAMTSL4, ADAMTSL5, ADAP1, ADAP2, ADAR, ADARB1, ADARB2, ADAT1, ADAT2, ADCK1, ADCY10, ADCY2, ADCY3, ADCY4
ADCY5, ADCY6, ADCYAP1R1, ADD1, ADD2, ADD3, ADGB, ADGRA1, ADGRA2, ADGRA3, ADGRB2, ADGRB3, ADGRD1, ADGRE1, ADGRE2, ADGRE3, ADGRE4P, ADGRE5, ADGRF1, ADGRF2P, ADGRF3, ADGRF5, ADGRG1, ADGRG2, ADGRG4, ADGRG6, ADGRL1, ADGRL2, ADGRL3, ADGRV1, ADH1B, ADH4, ADH6, ADH7, ADHFE1, ADI1, ADISSP, ADK, ADORA1, ADORA3, ADPGK, ADPRHL1, ADPRM, ADRA1A, ADSL, ADSS1, ADTRP, AEBP1, AEBP2, AEN
AFAP1, AFAP1L1, AFAP1L2, AFDN, AFF1, AFF2, AFF3, AFF4, AFG2A, AFG2B, AFMID, AFTPH, AGAP1, AGAP2, AGAP3, AGAP6, AGAP9, AGBL2, AGBL3, AGBL4, AGBL5, AGER, AGFG1, AGFG2, AGGF1, AGK, AGL, AGO2, AGO3, AGPAT2, AGPAT3, AGPAT4, AGRN, AGTPBP1, AGTRAP, AGXT2, AHCTF1, AHCY, AHCYL1, AHCYL2, AHI1, AHNAK, AHNAK2, AHRR, AHSA1, AHSA2P, AICDA, AIDA, AIF1, AIF1L
AIFM1, AIFM2, AIFM3, AIG1, AIMP1, AIMP2, AIPL1, AIRE, AIRIM, AJUBA, AK2, AK3, AK5, AK6, AK8, AK9, AKAP1, AKAP12, AKAP13, AKAP14, AKAP17A, AKAP4, AKAP6, AKAP7, AKAP8L, AKAP9, AKIP1, AKIRIN1, AKNA, AKNAD1, AKR1B15, AKR1C2, AKR1C3, AKR1C8, AKR1D1, AKR1E2, AKR7L, AKT1, AKT1S1, AKT2, AKT3, AKTIP, ALAD, ALAS1, ALAS2, ALB, ALCAM, ALDH16A1, ALDH18A1, ALDH1A2
ALDH1L1, ALDH1L2, ALDH2, ALDH3A2, ALDH3B1, ALDH4A1, ALDH5A1, ALDH6A1, ALDH7A1, ALDH8A1, ALDH9A1, ALDOA, ALG1, ALG13, ALG2, ALG3, ALG5, ALG8, ALG9, ALKAL1, ALKAL2, ALKBH2, ALKBH3, ALKBH4, ALKBH5, ALKBH6, ALKBH8, ALLC, ALMS1, ALOX15, ALOX15B, ALOX5, ALOXE3, ALPK1, ALPL, ALS2, ALS2CL, AMACR, AMBN, AMBRA1, AMD1, AMDHD2, AMELX, AMELY, AMER1, AMER2, AMHR2, AMMECR1, AMN1, AMOT
AMOTL1, AMOTL2, AMPD1, AMPD2, AMPD3, AMPH, AMT, AMTN, AMY2A, AMY2B, AMZ1, AMZ2, ANAPC11, ANAPC15, ANAPC2, ANAPC4, ANAPC5, ANAPC7, ANGEL2, ANGPT1, ANGPT2, ANGPT4, ANGPTL2, ANGPTL4, ANK1, ANK2, ANK3, ANKAR, ANKDD1A, ANKFN1, ANKFY1, ANKH, ANKHD1, ANKLE1, ANKLE2, ANKMY1, ANKRD10, ANKRD12, ANKRD13B, ANKRD13C, ANKRD13C-DT, ANKRD13D, ANKRD16, ANKRD17, ANKRD18A, ANKRD2, ANKRD20A8P, ANKRD23, ANKRD24, ANKRD26
ANKRD28, ANKRD29, ANKRD30B, ANKRD30BL, ANKRD33, ANKRD35, ANKRD36, ANKRD36B, ANKRD36C, ANKRD42, ANKRD44, ANKRD45, ANKRD46, ANKRD50, ANKRD53, ANKRD54, ANKRD55, ANKRD6, ANKRD62, ANKRD65, ANKRD7, ANKS1A, ANKS1B, ANKS3, ANKS6, ANKUB1, ANLN, ANO1, ANO10, ANO2, ANO3, ANO4, ANO6, ANO7, ANO8, ANO9, ANP32B, ANP32E, ANTXR1, ANTXR2, ANXA11, ANXA13, ANXA2, ANXA4, ANXA6, ANXA7, ANXA8, ANXA8L1, AOAH, AOC1
AOC2, AOC3, AOPEP, AP1AR, AP1B1, AP1G1, AP1M1, AP1M2, AP1S1, AP1S2, AP1S3, AP2A1, AP2A2, AP2B1, AP2M1, AP2S1, AP3B1, AP3B2, AP3D1, AP3M2, AP3S2, AP4B1, AP4E1, AP4S1, AP5M1, AP5Z1, APAF1, APBA1, APBA2, APBB1, APBB1IP, APBB2, APBB3, APC, APC2, APH1A, APH1B, API5, APIP, APLP1, APLP2, APMAP, APOBEC3B, APOBEC3F, APOBEC3G, APOBEC3H, APOBR, APOL1, APOL3, APOL4
APOLD1, APOM, APOO, APP, APPL2, APRG1, APRT, APTX, AQP1, AQP10, AQP12B, AQP3, AQP4, AQP7, AR, ARAF, ARAP1, ARAP3, ARB2A, ARCN1, AREL1, ARF3, ARFGAP1, ARFGAP2, ARFGAP3, ARFIP1, ARFIP2, ARFRP1, ARG1, ARGLU1, ARHGAP11A, ARHGAP12, ARHGAP17, ARHGAP18, ARHGAP19, ARHGAP20, ARHGAP21, ARHGAP22, ARHGAP23, ARHGAP24, ARHGAP25, ARHGAP26, ARHGAP27, ARHGAP28, ARHGAP29, ARHGAP30, ARHGAP32, ARHGAP33, ARHGAP36, ARHGAP39
ARHGAP4, ARHGAP44, ARHGAP45, ARHGAP5, ARHGAP6, ARHGAP8, ARHGAP9, ARHGDIA, ARHGEF1, ARHGEF10, ARHGEF10L, ARHGEF11, ARHGEF12, ARHGEF16, ARHGEF18, ARHGEF19, ARHGEF2, ARHGEF25, ARHGEF26, ARHGEF28, ARHGEF3, ARHGEF33, ARHGEF38, ARHGEF39, ARHGEF4, ARHGEF40, ARHGEF5, ARHGEF6, ARHGEF7, ARHGEF9, ARID1A, ARID1B, ARID2, ARID3B, ARID4A, ARID4B, ARID5A, ARID5B, ARK2C, ARK2N, ARL1, ARL13A, ARL13B, ARL17A, ARL2, ARL2BP, ARL4C, ARL5A, ARL6, ARL6IP1
ARL6IP4, ARL8B, ARL9, ARLN, ARMC1, ARMC10, ARMC12, ARMC2, ARMC3, ARMC5, ARMC6, ARMC7, ARMC8, ARMC9, ARMCX4, ARMH1, ARMH3, ARMH4, ARNT, ARNT2, ARPC1A, ARPC4, ARPC5, ARPIN, ARPP19, ARPP21, ARR3, ARRB1, ARRB2, ARRDC2, ARSA, ARSB, ARSD, ARSI, ART3, ART5, ARTN, ARVCF, AS3MT, ASAH1, ASAH2, ASAH2B, ASAP1, ASAP2, ASAP3, ASB10, ASB11, ASB12, ASB13, ASB14
ASB18, ASB2, ASB3, ASB4, ASB5, ASB6, ASB7, ASB9, ASCC1, ASCC2, ASCC3, ASGR1, ASGR2, ASH1L, ASH2L, ASIC1, ASIC2, ASIC3, ASIC4, ASL, ASMT, ASMTL, ASNS, ASPDH, ASPG, ASPH, ASPM, ASPSCR1, ASRGL1, ASTE1, ASTN1, ASTN2, ASXL1, ASXL2, ASXL3, ASZ1, ATAD1, ATAD2, ATAD2B, ATAD3A, ATAD3B, ATAD5, ATAT1, ATCAY, ATE1, ATF1, ATF2, ATF3, ATF6B, ATF7
ATF7IP, ATF7IP2, ATG10, ATG12, ATG13, ATG14, ATG16L1, ATG16L2, ATG2A, ATG3, ATG4A, ATG4B, ATG4D, ATG5, ATG7, ATG9A, ATG9B, ATIC, ATL1, ATL2, ATMIN, ATOH8, ATOSA, ATOSB, ATP10A, ATP10B, ATP10D, ATP11C, ATP12A, ATP13A1, ATP13A2, ATP13A3, ATP13A4, ATP1A1, ATP1A3, ATP1A4, ATP1B1, ATP1B3, ATP1B4, ATP2A1, ATP2A2, ATP2A3, ATP2B1, ATP2B2, ATP2B3, ATP2B4, ATP2C1, ATP2C2, ATP5F1A, ATP5F1C
ATP5IF1, ATP5MC2, ATP5MF, ATP5MJ, ATP5PD, ATP5PF, ATP6AP2, ATP6V0A1, ATP6V0B, ATP6V0E2, ATP6V1A, ATP6V1C2, ATP6V1E1, ATP6V1F, ATP6V1G2, ATP6V1G3, ATP6V1H, ATP7A, ATP7B, ATP8A1, ATP8A2, ATP8B2, ATP8B3, ATP9A, ATP9B, ATPAF1, ATPSCKMT, ATR, ATRAID, ATRIP, ATRN, ATRNL1, ATRX, ATXN1, ATXN10, ATXN2, ATXN2L, ATXN3, ATXN7, ATXN7L1, ATXN7L3, AUH, AUNIP, AUP1, AURKB, AURKC, AUTS2, AVIL, AVL9, AVPR2
AXDND1, AXIN1, AXL, AZI2, AZIN2, B3GALNT2, B3GALT5-AS1, B3GAT1, B3GAT3, B3GNT2, B3GNT4, B3GNT6, B4GALNT1, B4GALNT2, B4GALT2, B4GALT3, B4GALT6, B9D1, BAALC, BABAM1, BABAM2, BACC1, BACE1, BACE2, BAG1, BAG2, BAG4, BAG5, BAG6, BAGE, BAHD1, BAIAP2, BAIAP2L2, BAIAP3, BAK1, BANF2, BANK1, BANP, BARD1, BARGIN, BARX1, BASP1, BATF2, BAX, BAZ1A, BAZ1B, BAZ2A, BAZ2B, BBC3, BBIP1
BBS1, BBS4, BBS5, BBS7, BBS9, BBX, BCAN, BCAP29, BCAP31, BCAR1, BCAR3, BCAS1, BCAS3, BCAS4, BCAT1, BCAT2, BCCIP, BCKDHA, BCKDHB, BCKDK, BCL11A, BCL11B, BCL2, BCL2A1, BCL2L1, BCL2L11, BCL2L12, BCL2L13, BCL2L14, BCL2L15, BCL2L2, BCL6, BCL7A, BCL7B, BCL7C, BCL9L, BCLAF1, BCLAF3, BCO2, BCOR, BCORL1, BCR, BDH2, BDKRB2, BDNF, BDP1, BEAN1, BEND2, BEND4, BEND5
BEND6, BEND7, BEST1, BEST3, BET1, BEX2, BEX3, BFAR, BFSP1, BHMT2, BICC1, BICD1, BICD2, BICDL1, BICDL2, BICRA, BID, BIN1, BIN2, BIN3, BIRC2, BIRC5, BIRC7, BIVM, BLNK, BLOC1S2, BLOC1S5, BLOC1S6, BLTP1, BLTP2, BLTP3B, BLZF1, BMAL1, BMAL2, BMERB1, BMF, BMP1, BMP2K, BMP5, BMP8B, BMPR1B, BMPR2, BNC2, BNIP1, BNIP2, BNIP3L, BNIPL, BOC, BOD1, BOK
BOLA2, BOLA3, BOLL, BOP1, BORA, BORCS5, BORCS8, BPHL, BPIFA1, BPIFA3, BPIFB1, BPIFB4, BPIFC, BPNT1, BPTF, BRAP, BRAT1, BRCA1, BRCC3, BRD1, BRD10, BRD2, BRD3, BRD4, BRD7, BRD8, BRD9, BRDT, BRF1, BRF2, BRI3, BRICD5, BRINP1, BRINP2, BRINP3, BRIP1, BRK1, BRME1, BRMS1L, BROX, BRPF1, BRPF3, BRSK1, BRSK2, BRWD1, BRWD3, BSCL2, BSDC1, BSG, BSPRY
BST1, BTAF1, BTBD1, BTBD10, BTBD16, BTBD19, BTBD2, BTBD3, BTBD6, BTBD7, BTBD8, BTBD9, BTD, BTF3, BTF3L4, BTG3, BTG4, BTLA, BTN2A1, BTN2A2, BTN3A1, BTN3A2, BTN3A3, BTNL2, BTNL3, BTNL8, BTNL9, BTRC, BUB1, BUB1B, BUB3, BUD13, BUD23, BUD31, BZW1, BZW2, C10orf53, C10orf67, C10orf90, C11orf16, C11orf54, C11orf68, C11orf71, C11orf91, C12orf42, C12orf54, C12orf56, C14orf93, C15orf32, C15orf39
C15orf40, C16orf46, C16orf74, C16orf87, C16orf89, C17orf58, C17orf78, C18orf21, C19orf12, C19orf25, C19orf44, C19orf47, C1GALT1, C1QL3, C1QTNF1, C1QTNF3, C1QTNF6, C1QTNF7, C1QTNF9B, C1orf122, C1orf141, C1orf159, C1orf162, C1orf167, C1orf198, C1orf226, C1orf43, C1orf52, C1orf87, C1orf94, C2, C20orf173, C21orf58, C22orf15, C22orf39, C2CD2, C2CD2L, C2CD3, C2CD5, C2CD6, C2orf49, C2orf68, C3orf18, C3orf20, C3orf22, C3orf33, C3orf38, C4A, C4BPB, C4orf17
C5orf22, C5orf24, C5orf46, C5orf63, C6orf132, C6orf136, C6orf52, C6orf62, C6orf89, C7orf25, C7orf57, C7orf78, C8orf33, C8orf34, C8orf58, C8orf76, C8orf82, C9orf153, C9orf57, C9orf72, C9orf85, CA10, CA12, CA4, CA6, CA7, CAAP1, CABIN1, CABLES1, CABP1, CABP2, CABP4, CABYR, CACFD1, CACHD1, CACNA1A, CACNA1B, CACNA1C, CACNA1D, CACNA1E, CACNA1F, CACNA1G, CACNA1H, CACNA1I, CACNA2D1, CACNA2D2, CACNA2D3, CACNA2D4, CACNB1, CACNB2
CACNB3, CACNB4, CACTIN, CACUL1, CACYBP, CADM1, CADM2, CADM3, CADPS, CADPS2, CAGE1, CALB1, CALCA, CALCOCO1, CALCOCO2, CALCR, CALD1, CALHM2, CALHM4, CALHM6, CALML4, CALN1, CALU, CALY, CAMK1D, CAMK1G, CAMK2A, CAMK2B, CAMK2D, CAMK2G, CAMKK1, CAMKK2, CAMKMT, CAMKV, CAMSAP1, CAMSAP2, CAMSAP3, CAMTA1, CAMTA2, CAND1, CAND2, CANT1, CANX, CAP1, CAP2, CAPG, CAPN10, CAPN13, CAPN14, CAPN15
CAPN2, CAPN3, CAPN9, CAPRIN1, CAPRIN2, CAPS, CAPS2, CAPZA2, CAPZB, CARD10, CARD14, CARD16, CARD19, CARD8, CARD9, CARF, CARM1, CARMIL1, CARMIL2, CARMIL3, CARNS1, CARS1, CASC2, CASK, CASKIN2, CASP1, CASP10, CASP12, CASP2, CASP4, CASP5, CASP6, CASP7, CASP8, CASP9, CASQ2, CASR, CASS4, CAST, CASZ1, CATSPER2, CATSPER4, CATSPERB, CATSPERD, CATSPERE, CAV2, CAVIN1, CBARP, CBFA2T2, CBFA2T3
CBFB, CBLB, CBLC, CBLIF, CBLL1, CBR1, CBR4, CBS, CBX2, CBX4, CBY2, CC2D1A, CC2D1B, CC2D2A, CC2D2B, CCAR1, CCAR2, CCBE1, CCDC102B, CCDC107, CCDC110, CCDC112, CCDC116, CCDC117, CCDC120, CCDC121, CCDC122, CCDC125, CCDC136, CCDC138, CCDC14, CCDC141, CCDC142, CCDC144A, CCDC144BP, CCDC146, CCDC148, CCDC149, CCDC150, CCDC152, CCDC158, CCDC159, CCDC169, CCDC17, CCDC171, CCDC178, CCDC18, CCDC180, CCDC181, CCDC183
CCDC187, CCDC190, CCDC191, CCDC197, CCDC24, CCDC25, CCDC28B, CCDC3, CCDC30, CCDC32, CCDC33, CCDC34, CCDC39, CCDC40, CCDC42, CCDC43, CCDC47, CCDC50, CCDC51, CCDC57, CCDC61, CCDC62, CCDC63, CCDC65, CCDC66, CCDC7, CCDC71L, CCDC73, CCDC74A, CCDC74B, CCDC77, CCDC78, CCDC80, CCDC81, CCDC82, CCDC83, CCDC86, CCDC88A, CCDC88B, CCDC88C, CCDC90B, CCDC91, CCDC92, CCDC9B, CCHCR1, CCKBR, CCL14, CCL20, CCL23, CCL25
CCL28, CCL4L1, CCM2, CCM2L, CCN2, CCN4, CCN5, CCN6, CCNA1, CCNB1, CCNB3, CCNC, CCND2, CCND3, CCNDBP1, CCNE1, CCNE2, CCNG1, CCNG2, CCNI, CCNI2, CCNJ, CCNJL, CCNK, CCNL1, CCNL2, CCNO, CCNP, CCNQ, CCNT1, CCNT2, CCNY, CCNYL1, CCP110, CCPG1, CCR2, CCR3, CCR8, CCR9, CCRL2, CCSAP, CCSER1, CCSER2, CCT2, CCT3, CCT4, CCT5, CCT6A, CCT6B, CCT7
CCT8, CD109, CD160, CD163, CD163L1, CD164, CD164L2, CD177, CD19, CD1B, CD1E, CD200, CD200R1, CD200R1L, CD209, CD22, CD24, CD244, CD247, CD248, CD274, CD276, CD28, CD300A, CD300H, CD300LF, CD300LG, CD302, CD320, CD33, CD34, CD36, CD37, CD38, CD3D, CD40, CD44, CD46, CD47, CD48, CD55, CD58, CD59, CD6, CD63, CD68, CD70, CD74, CD79A, CD79B
CD80, CD82, CD84, CD86, CD8A, CD8B, CD96, CD99, CD99L2, CDADC1, CDAN1, CDC14A, CDC14B, CDC16, CDC20B, CDC23, CDC25A, CDC25B, CDC25C, CDC27, CDC42, CDC42BPA, CDC42EP1, CDC42EP4, CDC42SE1, CDC45, CDC7, CDCA2, CDCA7, CDCA7L, CDCP1, CDCP2, CDH1, CDH11, CDH12, CDH13, CDH16, CDH18, CDH19, CDH2, CDH23, CDH24, CDH26, CDH3, CDH4, CDH5, CDH6, CDHR1, CDHR3, CDHR4
CDHR5, CDIN1, CDIP1, CDIPT, CDK1, CDK10, CDK11A, CDK11B, CDK12, CDK13, CDK14, CDK15, CDK16, CDK17, CDK18, CDK19, CDK2, CDK20, CDK2AP1, CDK4, CDK5, CDK5RAP1, CDK5RAP2, CDK5RAP3, CDK8, CDK9, CDKAL1, CDKL1, CDKL3, CDKL4, CDKL5, CDKN1C, CDKN2A, CDKN2AIPNL, CDKN2B, CDKN3, CDNF, CDON, CDS2, CDV3, CDX1, CDY1, CDYL, CEACAM1, CEACAM19, CEACAM20, CEACAM21, CEACAM3, CEACAM5, CEACAM7
CECR2, CEFIP, CEL, CELF1, CELF2, CELF3, CELF4, CELF5, CELF6, CELSR1, CELSR3, CEMIP, CEMIP2, CENPA, CENPC, CENPE, CENPI, CENPL, CENPM, CENPN, CENPO, CENPP, CENPS, CENPT, CENPU, CENPV, CENPW, CENPX, CEP104, CEP112, CEP120, CEP128, CEP131, CEP135, CEP152, CEP162, CEP164, CEP170, CEP170B, CEP192, CEP20, CEP250, CEP295, CEP41, CEP43, CEP44, CEP55, CEP57, CEP57L1, CEP63
CEP68, CEP70, CEP72, CEP76, CEP78, CEP83, CEP85, CEP85L, CEP89, CEP95, CEP97, CERCAM, CERK, CERKL, CERS1, CERS5, CERS6, CERT1, CES1, CES1P1, CES2, CES3, CES4A, CES5A, CETP, CFAP100, CFAP119, CFAP157, CFAP161, CFAP20DC, CFAP221, CFAP251, CFAP263, CFAP276, CFAP299, CFAP300, CFAP337, CFAP36, CFAP410, CFAP43, CFAP44, CFAP45, CFAP46, CFAP47, CFAP52, CFAP54, CFAP57, CFAP61, CFAP65, CFAP69
CFAP70, CFAP74, CFAP77, CFAP91, CFAP92, CFAP95, CFAP97, CFB, CFDP1, CFH, CFHR2, CFHR3, CFHR4, CFL2, CFLAR, CFTR, CGAS, CGB1, CGB8, CGN, CGNL1, CGREF1, CHAC1, CHADL, CHAF1A, CHAT, CHCHD4, CHCHD5, CHCHD7, CHD1, CHD1L, CHD2, CHD3, CHD4, CHD6, CHD7, CHD8, CHD9, CHEK1, CHEK2, CHFR, CHI3L2, CHIA, CHIC1, CHID1, CHIT1, CHKA, CHKB, CHL1, CHM
CHMP1A, CHMP2B, CHMP3, CHMP4A, CHMP5, CHMP7, CHN1, CHN2, CHODL, CHORDC1, CHPF, CHPF2, CHPT1, CHRD, CHRDL1, CHRDL2, CHRM1, CHRNA1, CHRNA2, CHRNA3, CHRNA4, CHRNA6, CHRNA7, CHRNB1, CHRNB4, CHRND, CHRNG, CHST11, CHST13, CHST15, CHST5, CHST9, CHTF18, CHTOP, CHURC1, CIAO2A, CIAO3, CIAPIN1, CIART, CIB1, CIB2, CIB3, CIBAR1, CIC, CIDEC, CIITA, CILK1, CIMAP1A, CIMAP1B, CIMAP1D
CIMAP2, CIMAP3, CIMIP2A, CIMIP2B, CIMIP3, CIMIP4, CIMIP6, CINP, CIP2A, CIR1, CIRBP, CIROP, CIROZ, CISH, CIT, CITED1, CITED2, CIZ1, CKAP2, CKAP2L, CKAP5, CKLF, CKMT1A, CLASP1, CLASP2, CLASRP, CLCA4, CLCC1, CLCF1, CLCN2, CLCN3, CLCN4, CLCN5, CLCN6, CLCN7, CLCNKA, CLCNKB, CLDN10, CLDN18, CLDN19, CLDN7, CLDND1, CLEC10A, CLEC12A, CLEC12B, CLEC16A, CLEC17A, CLEC18A, CLEC18B, CLEC18C
CLEC19A, CLEC1B, CLEC2A, CLEC2D, CLEC4A, CLEC4C, CLEC4F, CLEC4M, CLEC5A, CLEC6A, CLEC7A, CLGN, CLHC1, CLIC5, CLIC6, CLINT1, CLIP1, CLIP2, CLIP4, CLK1, CLK2, CLK3, CLN3, CLN6, CLNK, CLP1, CLPB, CLPSL2, CLPTM1, CLPTM1L, CLRN1, CLRN3, CLSPN, CLSTN1, CLSTN3, CLTA, CLTB, CLTC, CLTCL1, CLU, CLUAP1, CLVS1, CLVS2, CLXN, CLYBL, CMA1, CMAHP, CMAS, CMC4, CMIP
CMKLR1, CMPK1, CMPK2, CMSS1, CMTM1, CMTM2, CMTM3, CMTM4, CMTM5, CMTM7, CMTM8, CNBD2, CNBP, CNDP2, CNEP1R1, CNGA3, CNGA4, CNGB1, CNGB3, CNIH4, CNK3/IPCEF1, CNKSR1, CNKSR2, CNKSR3, CNMD, CNN1, CNN2, CNN3, CNNM1, CNNM2, CNNM3, CNNM4, CNOT1, CNOT10, CNOT2, CNOT4, CNOT6L, CNOT7, CNOT8, CNOT9, CNP, CNPY2, CNPY3, CNR1, CNRIP1, CNST, CNTD1, CNTLN, CNTN1, CNTN4
CNTN5, CNTNAP2, CNTNAP3, CNTNAP3B, CNTNAP4, CNTRL, CNTROB, COA4, COA6, COA8, COASY, COBL, COBLL1, COCH, COG2, COG3, COG4, COG5, COG6, COL11A1, COL11A2, COL12A1, COL13A1, COL14A1, COL16A1, COL17A1, COL18A1, COL20A1, COL21A1, COL22A1, COL23A1, COL24A1, COL25A1, COL26A1, COL27A1, COL28A1, COL2A1, COL3A1, COL4A1, COL4A3, COL4A5, COL4A6, COL5A1, COL6A2, COL6A3, COL6A5, COL6A6, COL7A1, COL9A1, COLEC11
COLQ, COMMD1, COMMD2, COMMD4, COMMD6, COMMD7, COMMD9, COMP, COP1, COPA, COPB2, COPE, COPG2, COPS2, COPS3, COPS4, COPS7B, COPS8, COPS9, COPZ1, COQ10A, COQ10B, COQ2, COQ4, COQ6, COQ7, COQ8A, COQ8B, COQ9, CORIN, CORO1C, CORO2B, CORO6, CORO7, COX10, COX11, COX15, COX18, COX20, CPA4, CPA5, CPA6, CPAMD8, CPAP, CPB2, CPD, CPE, CPEB1, CPEB2, CPEB3
CPEB4, CPED1, CPLANE1, CPNE2, CPNE4, CPNE5, CPNE6, CPNE7, CPNE8, CPNE9, CPOX, CPPED1, CPS1, CPSF4, CPSF6, CPSF7, CPT1A, CPT1B, CPT1C, CPZ, CR1L, CR2, CRACR2A, CRACR2B, CRADD, CRAT, CRB1, CRB2, CRB3, CRBN, CRCP, CREB1, CREB3, CREB3L1, CREB3L2, CREB3L3, CREB3L4, CREB5, CREBBP, CREBRF, CRELD1, CRELD2, CREM, CRHR1, CRHR2, CRIP2, CRIP3, CRISP1, CRISP2, CRISP3
CRISPLD1, CRISPLD2, CRK, CRLF2, CRLF3, CRLS1, CRMP1, CRNKL1, CROCC, CROT, CRP, CRPPA, CRTAC1, CRTAM, CRTC1, CRTC3, CRY2, CRYBG1, CRYBG3, CRYGN, CRYL1, CRYZ, CRYZL1, CSAD, CSAG1, CSAG2, CSDE1, CSE1L, CSF1, CSF1R, CSF2RA, CSF2RB, CSF3, CSF3R, CSGALNACT1, CSGALNACT2, CSHL1, CSMD1, CSMD2, CSMD3, CSN1S1, CSNK1A1, CSNK1D, CSNK1G1, CSNK1G3, CSNK2A1, CSPG5, CSPP1, CSRNP3, CSRP3
CST11, CSTF2, CSTF3, CSTPP1, CT55, CTAG1B, CTAG2, CTAGE1, CTBP1, CTBP2, CTC1, CTCF, CTCFL, CTDP1, CTDSP1, CTDSPL, CTDSPL2, CTF1, CTH, CTHRC1, CTIF, CTLA4, CTNNA1, CTNNA2, CTNNA3, CTNNAL1, CTNNBL1, CTNND1, CTNND2, CTNS, CTPS1, CTSA, CTSC, CTSE, CTSS, CTTN, CTU2, CUEDC1, CUL2, CUL3, CUL4A, CUL4B, CUL7, CUL9, CUTA, CUX1, CUZD1, CWC25, CWC27, CWF19L1
CWF19L2, CX3CR1, CXADR, CXCL12, CXCR3, CXCR4, CXCR5, CXXC1, CXXC5, CXorf38, CYB561, CYB561A3, CYB561D1, CYB5A, CYB5D1, CYB5D2, CYB5R2, CYB5R3, CYB5RL, CYBC1, CYBRD1, CYFIP1, CYFIP2, CYLD, CYP11A1, CYP11B1, CYP19A1, CYP1A1, CYP20A1, CYP21A2, CYP24A1, CYP26A1, CYP26B1, CYP2B6, CYP2C18, CYP2C8, CYP2C9, CYP2D6, CYP2F1, CYP2S1, CYP2U1, CYP3A43, CYP3A5, CYP3A7, CYP46A1, CYP4A11, CYP4A22, CYP4B1, CYP4F12, CYP4F2
CYP4F3, CYP4V2, CYP4X1, CYP4Z2P, CYP51A1, CYREN, CYRIB, CYTH1, CYTH2, CYTH3, CYTIP, CYYR1, D2HGDH, DAAM1, DAAM2, DAB1, DAB2, DAB2IP, DACH1, DACH2, DACT1, DACT2, DAGLB, DALRD3, DAOA, DAP3, DAPK1, DAPK2, DAPK3, DAPP1, DARS1, DAW1, DAXX, DAZ1, DAZ2, DAZ3, DAZ4, DAZAP1, DAZAP2, DAZL, DBF4, DBF4B, DBI, DBN1, DBNDD1, DBNDD2, DBNL, DBR1, DCAF1, DCAF10
DCAF11, DCAF13, DCAF17, DCAF4, DCAF5, DCAF6, DCAF7, DCAF8, DCAKD, DCBLD1, DCBLD2, DCD, DCDC1, DCDC2, DCHS2, DCLK1, DCLK2, DCLRE1C, DCN, DCP1A, DCP1B, DCP2, DCST1, DCST2, DCSTAMP, DCT, DCTD, DCTN1, DCTN2, DCTN3, DCTN4, DCTN5, DCUN1D2, DCUN1D4, DCX, DDAH1, DDB1, DDB2, DDC, DDHD1, DDHD2, DDI2, DDIAS, DDIT3, DDO, DDOST, DDR1, DDRGK1, DDT, DDX1
DDX11, DDX17, DDX19A, DDX19B, DDX20, DDX21, DDX23, DDX24, DDX31, DDX39A, DDX39B, DDX3X, DDX3Y, DDX4, DDX42, DDX43, DDX47, DDX49, DDX5, DDX54, DDX55, DDX56, DDX59, DDX60L, DEAF1, DECR1, DECR2, DEDD, DEDD2, DEF8, DEFB110, DEFB119, DEFB123, DEK, DENND10, DENND1A, DENND1B, DENND1C, DENND2A, DENND2B, DENND2C, DENND2D, DENND3, DENND4A, DENND4C, DENND5A, DENND5B, DEPDC1, DEPDC1B, DEPDC4
DEPDC5, DEPDC7, DEPTOR, DERL1, DERL3, DESI2, DET1, DEUP1, DFFA, DFFB, DGAT2, DGCR2, DGCR6, DGCR8, DGKA, DGKB, DGKD, DGKE, DGKG, DGKH, DGKI, DGKZ, DGLUCY, DGUOK, DHCR24, DHDDS, DHFR, DHPS, DHRS11, DHRS12, DHRS13, DHRS2, DHRS3, DHRS4, DHRS4L2, DHRS7, DHRS7C, DHRS9, DHX30, DHX32, DHX33, DHX35, DHX36, DHX38, DHX40, DHX57, DHX9, DIABLO, DIAPH1, DIAPH2
DIAPH3, DICER1, DIDO1, DIO1, DIO2, DIP2A, DIP2C, DIPK1A, DIPK1B, DIPK1C, DIPK2A, DIPK2B, DIS3, DIS3L, DIS3L2, DISC1, DISP3, DIXDC1, DKC1, DLC1, DLD, DLEC1, DLEU7, DLG1, DLG2, DLG3, DLG4, DLG5, DLGAP1, DLGAP2, DLGAP4, DLGAP5, DLK1, DLK2, DLL1, DLL3, DLST, DLX1, DLX2, DLX4, DLX5, DLX6, DMAC1, DMAC2, DMAC2L, DMBT1, DMBX1, DMC1, DMD, DMGDH
DMKN, DMP1, DMPK, DMRT1, DMRT2, DMRTC1, DMRTC2, DMTF1, DMTN, DMXL2, DNA2, DNAAF1, DNAAF10, DNAAF11, DNAAF19, DNAAF2, DNAAF3, DNAAF4, DNAAF5, DNAH1, DNAH10, DNAH12, DNAH14, DNAH17, DNAH2, DNAH3, DNAH6, DNAH7, DNAH8, DNAH9, DNAI1, DNAI2, DNAI3, DNAI4, DNAI7, DNAJA1, DNAJA3, DNAJA4, DNAJB1, DNAJB12, DNAJB13, DNAJB14, DNAJB2, DNAJB5, DNAJB6, DNAJC10, DNAJC11, DNAJC12, DNAJC16, DNAJC19
DNAJC2, DNAJC21, DNAJC24, DNAJC25, DNAJC27, DNAJC5, DNAJC5G, DNAJC6, DNAJC7, DNAL1, DNALI1, DNASE1, DNASE1L2, DNASE1L3, DNASE2, DNASE2B, DNHD1, DNM1, DNM1L, DNM2, DNM3, DNMBP, DNMT1, DNMT3A, DNMT3B, DNMT3L, DNPH1, DNTT, DOC2A, DOCK10, DOCK2, DOCK4, DOCK5, DOCK7, DOCK8, DOCK9, DOK1, DOK3, DOK5, DOK7, DOLPP1, DONSON, DOP1B, DOT1L, DPAGT1, DPEP2, DPF1, DPF2, DPF3, DPH1
DPH2, DPH3, DPH5, DPH6, DPM3, DPP10, DPP3, DPP6, DPP8, DPP9, DPY19L1, DPY19L2, DPY19L2P2, DPY19L3, DPYD, DPYSL2, DPYSL3, DQX1, DRAM1, DRAP1, DRC12, DRC3, DRC7, DRD2, DRD3, DROSHA, DRP2, DSC1, DSC2, DSC3, DSCAM, DSCAML1, DSCR8, DSG1, DSG4, DSN1, DSP, DST, DSTN, DSTYK, DTHD1, DTL, DTNA, DTNB, DTNBP1, DTWD1, DTWD2, DTX2, DTX3, DTX3L
DTX4, DTYMK, DUOX1, DUOXA1, DUOXA2, DUS3L, DUS4L, DUSP10, DUSP11, DUSP13A, DUSP13B, DUSP15, DUSP16, DUSP19, DUSP22, DUSP26, DUSP3, DUSP4, DUSP6, DUT, DUX3, DUX4, DUX5, DVL1, DVL1P1, DVL3, DYDC1, DYM, DYNC1I1, DYNC1I2, DYNC1LI2, DYNC2H1, DYNC2LI1, DYNLRB1, DYNLT5, DYRK1A, DYRK1B, DYRK2, DYRK3, DYRK4, DYSF, DZANK1, DZIP1, DZIP1L, DZIP3, E2F3, E2F5, E2F6, E2F7, EAF1
EAF2, EARS2, EBAG9, EBF1, EBF2, EBF3, EBF4, EBPL, ECD, ECE1, ECE2, ECEL1, ECHDC1, ECHDC2, ECHDC3, ECI1, ECI2, ECM1, ECM2, ECPAS, ECSIT, ECT2, EDA, EDA2R, EDAR, EDARADD, EDC4, EDEM1, EDEM2, EDEM3, EDF1, EDIL3, EDN3, EDNRA, EDNRB, EDRF1, EED, EEF1AKMT2, EEF1AKMT3, EEF1AKMT4, EEF1AKMT4-ECE2, EEF1D, EEF1E1, EEF1G, EEF2KMT, EEFSEC, EEIG1, EEIG2, EFCAB11, EFCAB13
EFCAB2, EFCAB3, EFCAB5, EFCAB6, EFCAB7, EFCC1, EFEMP1, EFHB, EFHC1, EFHC2, EFHD1, EFL1, EFNA1, EFNA3, EFNA4, EFR3A, EFR3B, EFS, EFTUD2, EGF, EGFL6, EGFLAM, EGFR, EGLN1, EGR2, EGR3, EHBP1, EHD2, EHD3, EHF, EHHADH, EHMT1, EHMT2, EI24, EID1, EID2, EIF2A, EIF2AK1, EIF2AK2, EIF2AK4, EIF2B1, EIF2B3, EIF2B4, EIF2D, EIF2S3B, EIF3A, EIF3B, EIF3C, EIF3D, EIF3J
EIF3K, EIF3L, EIF3M, EIF4A1, EIF4A2, EIF4B, EIF4E, EIF4E2, EIF4E3, EIF4ENIF1, EIF4G1, EIF4G2, EIF4G3, EIF4H, EIF5A, EIF6, ELAC2, ELAPOR1, ELAPOR2, ELAVL1, ELAVL2, ELAVL3, ELAVL4, ELF1, ELF2, ELF3, ELF5, ELK1, ELK4, ELL2, ELL3, ELMO1, ELMO2, ELMO3, ELMOD1, ELMOD3, ELN, ELOB, ELOC, ELOVL1, ELOVL5, ELP2, ELP3, ELP4, ELP5, ELP6, EMB, EMC1, EMC10, EMC3
EMC4, EMC8, EMCN, EME1, EME2, EMID1, EMILIN1, EMILIN3, EML1, EML2, EML3, EML4, EML5, EML6, EMP1, EMSY, EMX1, EMX2, ENAH, ENC1, ENDOU, ENDOV, ENG, ENGASE, ENHO, ENKD1, ENO2, ENO3, ENO4, ENOPH1, ENOSF1, ENOX1, ENOX2, ENPP2, ENSA, ENTPD1, ENTPD2, ENTPD3, ENTPD4, ENTPD6, ENTPD8, ENTR1, ENTREP1, ENTREP2, ENTREP3, ENY2, EOGT, EOLA1, EOMES, EP400
EP400P1, EPB41, EPB41L1, EPB41L2, EPB41L3, EPB41L4B, EPB41L5, EPB42, EPC1, EPDR1, EPG5, EPGN, EPHA1, EPHA10, EPHA2, EPHA3, EPHA4, EPHA5, EPHA6, EPHA7, EPHA8, EPHB1, EPHB2, EPHB4, EPHB6, EPHX2, EPM2A, EPN1, EPN2, EPN3, EPOR, EPPIN, EPS15, EPS15L1, EPS8, EPS8L1, EPS8L2, EPS8L3, EPSTI1, EQTN, ERAL1, ERAP1, ERAP2, ERBB2, ERBB3, ERBB4, ERBIN, ERC1, ERCC1, ERCC2
ERCC4, ERCC5, ERCC6, ERCC6L2, ERCC8, ERF, ERG, ERGIC1, ERGIC3, ERI2, ERI3, ERICH3, ERICH5, ERICH6, ERICH6B, ERLEC1, ERLIN2, ERMARD, ERMN, ERMP1, ERN1, ERO1B, ERP29, ESAM, ESCO1, ESCO2, ESM1, ESPL1, ESPN, ESPNL, ESR1, ESR2, ESRP1, ESRP2, ESRRA, ESRRB, ESRRG, ESYT1, ESYT2, ESYT3, ETF1, ETFA, ETFB, ETFDH, ETNK1, ETNK2, ETNPPL, ETS1, ETV1, ETV2
ETV3, ETV4, ETV5, ETV7, EURL, EVA1C, EVC2, EVI2A, EVI2B, EVI5, EVI5L, EVL, EVX1, EWSR1, EXD1, EXD2, EXD3, EXO1, EXOC1, EXOC4, EXOC6, EXOC6B, EXOC7, EXOG, EXOSC10, EXOSC2, EXOSC3, EXOSC9, EXPH5, EXT2, EYA1, EYA2, EYA3, EYA4, EYS, EZH1, EZH2, F11, F11R, F2RL2, F3, F7, F8, F9, FA2H, FAAP100, FAAP20, FABP7, FADS1, FADS2
FADS6, FAF1, FAH, FAHD1, FAIM, FAIM2, FAM107A, FAM107B, FAM111B, FAM114A1, FAM117A, FAM117B, FAM118A, FAM120A, FAM120B, FAM120C, FAM124A, FAM124B, FAM131A, FAM131B, FAM133B, FAM135A, FAM135B, FAM13A, FAM13B, FAM13C, FAM149A, FAM149B1, FAM151A, FAM153B, FAM161A, FAM161B, FAM168A, FAM168B, FAM169A, FAM170A, FAM171B, FAM177A1, FAM177B, FAM178B, FAM181A, FAM184A, FAM185A, FAM186B, FAM193A, FAM193B, FAM199X, FAM20C, FAM219A, FAM219B
FAM221A, FAM221B, FAM227A, FAM227B, FAM234A, FAM241B, FAM32A, FAM3A, FAM3B, FAM47E, FAM53B, FAM72A, FAM72B, FAM76A, FAM76B, FAM83A, FAM83D, FAM83F, FAM83G, FAM86B1, FAM86C1P, FAM89B, FAM90A2P, FAM98B, FAM98C, FAM9B, FAN1, FANCA, FANCD2, FANCI, FANCL, FANCM, FANK1, FAP, FAR2, FARP1, FARP2, FARSA, FARSB, FAS, FASLG, FASTK, FASTKD1, FASTKD2, FAT3, FAT4, FAXC, FAXDC2, FBF1, FBH1
FBLIM1, FBLN1, FBLN2, FBLN7, FBN2, FBRS, FBXL12, FBXL13, FBXL16, FBXL17, FBXL18, FBXL19, FBXL2, FBXL20, FBXL5, FBXL6, FBXL7, FBXO10, FBXO11, FBXO15, FBXO16, FBXO21, FBXO22, FBXO24, FBXO25, FBXO28, FBXO3, FBXO31, FBXO32, FBXO36, FBXO38, FBXO4, FBXO44, FBXO5, FBXO7, FBXO8, FBXO9, FBXW10, FBXW10B, FBXW11, FBXW12, FBXW2, FBXW5, FBXW7, FBXW8, FBXW9, FCAMR, FCAR, FCGR1A, FCGR1BP
FCGR2A, FCGR2B, FCGR2C, FCHO1, FCHO2, FCHSD1, FCHSD2, FCMR, FCN2, FCN3, FCRL1, FCRL2, FCRL3, FCRL4, FCRL5, FCRL6, FCRLA, FCRLB, FCSK, FDFT1, FDPS, FDX2, FDXACB1, FDXR, FECH, FER, FER1L5, FERMT1, FERMT2, FERMT3, FES, FETUB, FEZ1, FEZ2, FEZF1, FEZF2, FFAR4, FGA, FGD2, FGD3, FGD4, FGD5, FGD6, FGF1, FGF12, FGF13, FGF14, FGF17, FGF4, FGF5
FGF7, FGF8, FGFR1, FGFR1OP2, FGFR2, FGFR3, FGFR4, FGG, FGGY, FHAD1, FHIP1B, FHIP2A, FHL1, FHL2, FHOD3, FIBCD1, FIBP, FIGNL1, FILIP1, FILIP1L, FIMP, FIP1L1, FIRRM, FITM1, FKBP10, FKBP11, FKBP15, FKBP1B, FKBP5, FKBP6, FKBP7, FKBP8, FKBP9, FKTN, FLACC1, FLAD1, FLCN, FLI1, FLII, FLNA, FLNB, FLNC, FLOT1, FLT1, FLT3, FLT3LG, FLT4, FLVCR1, FLVCR2, FLYWCH1
FMC1, FMN1, FMN2, FMNL1, FMNL2, FMNL3, FMO1, FMO5, FMR1, FN1, FNBP1, FNBP1L, FNBP4, FNDC1, FNDC3B, FNDC5, FNIP1, FNIP2, FNTA, FNTB, FOLH1, FOLR3, FOS, FOSB, FOSL1, FOSL2, FOXA1, FOXA2, FOXI1, FOXJ2, FOXJ3, FOXK1, FOXK2, FOXM1, FOXN2, FOXN3, FOXN4, FOXO3, FOXO4, FOXP1, FOXP2, FOXP3, FOXP4, FOXR1, FOXRED1, FOXRED2, FPGS, FPGT, FRA10AC1, FRAS1
FREM1, FREM2, FRG2, FRK, FRMD1, FRMD3, FRMD4B, FRMD5, FRMD6, FRMD7, FRMD8, FRMPD1, FRMPD2, FRRS1, FRYL, FSAF1, FSBP, FSCN2, FSCN3, FSD1L, FSD2, FSHR, FSIP2, FST, FSTL1, FSTL4, FSTL5, FTCD, FTO, FTSJ1, FUBP1, FUBP3, FUCA2, FUOM, FUS, FUT10, FUT11, FUT6, FUT8, FUZ, FXN, FXR1, FXYD2, FXYD3, FXYD5, FXYD6, FYB1, FYB2, FYCO1, FYN
FYTTD1, FZD3, FZD6, FZR1, G3BP1, G3BP2, G6PC1, G6PC2, G6PD, GAB1, GAB2, GAB3, GABARAPL1, GABBR1, GABPB1, GABRA2, GABRB1, GABRB2, GABRB3, GABRE, GABRG2, GABRG3, GABRR1, GAD1, GADD45A, GADL1, GAGE12F, GAK, GAL3ST4, GALC, GALE, GALK2, GALNT1, GALNT10, GALNT11, GALNT12, GALNT13, GALNT14, GALNT16, GALNT18, GALNT2, GALNT3, GALNT4, GALNT9, GALNTL5, GALNTL6, GALP, GALT, GAMT, GANAB
GAP43, GAPDH, GAPVD1, GAR1, GAREM1, GAREM2, GARIN1A, GARIN1B, GARIN2, GARIN5A, GARNL3, GART, GAS2, GAS2L1, GAS2L2, GAS6, GAS7, GAS8, GASK1B, GATA1, GATA2, GATA3, GATA4, GATAD2A, GATD1, GATD3, GATM, GBA1, GBA2, GBA3, GBF1, GBGT1, GBP3, GBP5, GBP6, GC, GCAT, GCC2, GCDH, GCFC2, GCH1, GCHFR, GCK, GCKR, GCLM, GCNT2, GCSAM, GCSAML, GDA, GDAP1
GDAP1L1, GDAP2, GDI2, GDNF, GDPD1, GDPD2, GDPD3, GDPD4, GDPD5, GEMIN2, GET1, GET4, GFAP, GFER, GFI1B, GFM1, GFM2, GFOD1, GFOD2, GFPT1, GFRA1, GFRA2, GFRA3, GFRA4, GGA1, GGA3, GGCT, GGCX, GGN, GGNBP1, GGNBP2, GGPS1, GGT1, GGT2P, GGT5, GGT6, GGT7, GH1, GH2, GHDC, GHR, GHRH, GHRL, GHSR, GIGYF2, GIMAP5, GIMAP6, GIN1, GINS3, GINS4